MNXR183250: 1,8-cineole,NADPH:oxygen oxidoreductase (2-endo-hydroxylating)

Reaction: H(+) + 1,8-cineole + O2 + NADPH = NADP(+) + 6-endo-Hydroxycineole + H2O
Mass and charge balanced.
Compounds:
- H(+) (MNXM1; mnx:PROTON), H, charge 1, SMILES [H+]
- 1,8-cineole (MNXM734504; chebi:27961), C10H18O, charge 0, SMILES CC1(C)O[C@]2(C)CC[C@H]1CC2
- O2 (MNXM735438; chebi:15379), O2, charge 0, SMILES O=O
- NADPH (MNXM738702; chebi:57783), C21H26N7O17P3, charge -4, SMILES NC(=O)C1=CN([C@@H]2O[C@H](COP(=O)([O-])OP(=O)([O-])OC[C@H]3O[C@@H](N4C=NC5=C4N=CN=C5N)[C@H](OP(=O)([O-])[O-])[C@@H]3O)[C@@H](O)[C@H]2O)C=CC1
- NADP(+) (MNXM5; chebi:58349), C21H25N7O17P3, charge -3, SMILES NC(=O)C1=CC=C[N+]([C@@H]2O[C@H](COP(=O)([O-])OP(=O)([O-])OC[C@H]3O[C@@H](N4C=NC5=C4N=CN=C5N)[C@H](OP(=O)([O-])[O-])[C@@H]3O)[C@@H](O)[C@H]2O)=C1
- 6-endo-Hydroxycineole (MNXM733590; seedM:cpd01984), C10H18O2, charge 0, SMILES CC12CCC(C(O)C1)C(C)(C)O2
- H2O (WATER; mnx:WATER), H2O, charge 0, SMILES [H]O[H]
EC numbers: 1.14.13.156 (Transferred entry: 1.14.14.133)

The same reaction in each source database:
- ModelSEED rxn39921 (1,8-cineole,NADPH:oxygen oxidoreductase (2-endo-hydroxylating)): NADPH + O2 + H+ + 1,8-Cineol = H2O + NADP + 6-endo-Hydroxycineole
